Protein: PRAG1 (PEAK1 related, kinase-activating pseudokinase 1)
Species: Homo sapiens
Database: PhosphoSitePlus regulatory sites
Protein type: EC 2.7.10.2; KINASE; Kinase, protein; Motility/polarity/chemotaxis; Protein kinase, Other; Protein kinase, Ser/Thr (non-receptor)
UniProt: Q86YV5

Modified sites with a known effect (1):
- Y413 phosphorylation: ATQPEPIyAESTKRK | process: carcinogenesis, induced; cell motility, induced; cell adhesion, induced; cytoskeletal reorganization | PMID 35740644
